One subsystem of iJN678, a genome-scale metabolic model of Synechocystis sp. PCC 6803: 3 reactions and 2 genes.

1. Squalene synthase, EC 2.5.1.21
   2 Farnesyl diphosphate + H+ + Nicotinamide adenine dinucleotide phosphate - reduced => Nicotinamide adenine dinucleotide phosphate + 2 Diphosphate + Squalene  (cytosol)
   Genes: sll0513

2. Squalene mutase (cyclizing), EC 5.4.99.17
   Squalene => Diploptene  (cytosol)
   Genes: shc

3. Squalene mutase (cyclizing), EC 4.2.1.129
   H2O + Squalene => Diplopterol  (cytosol)
   Genes: shc

Subsystem: Steroid biosynthesis